Pathway: L-valine biosynthesis
Organism: Photorhabdus laumondii subsp. laumondii (strain DSM 15139 / CIP 105565 / TT01) (Photorhabdus luminescens subsp. laumondii)

Class: Amino-acid biosynthesis

Sub-pathway: L-valine from pyruvate
Step 2 of 4: Ketol-acid reductoisomerase (NADP(+)), gene ilvC (plu4668), UniProt Q7MYK9, EC 1.1.1.86
  (2R)-2,3-dihydroxy-3-methylbutanoate + NADP(+) = (2S)-2-acetolactate + NADPH + H(+) [RHEA:22068]
  (2R,3R)-2,3-dihydroxy-3-methylpentanoate + NADP(+) = (S)-2-ethyl-2-hydroxy-3-oxobutanoate + NADPH + H(+) [RHEA:13493]
  Cofactors: Mg(2+)
  Function: Involved in the biosynthesis of branched-chain amino acids (BCAA). Catalyzes an alkyl-migration followed by a ketol-acid reduction of (S)-2-acetolactate (S2AL) to yield (R)-2,3-dihydroxy-isovalerate. In the isomerase reaction, S2AL is rearranged via a Mg-dependent methyl migration to produce 3-hydroxy-3-methyl-2-ketobutyrate (HMKB). In the reductase reaction, this 2-ketoacid undergoes a metal-dependent reduction by NADPH to yield (R)-2,3-dihydroxy-isovalerate.
  Evidence for the pathway: by sequence model
Step 3 of 4: Dihydroxy-acid dehydratase, gene ilvD (plu4682), UniProt Q7MYJ5, EC 4.2.1.9
  (2R)-2,3-dihydroxy-3-methylbutanoate => 3-methyl-2-oxobutanoate + H2O [RHEA:24809]
  (2R,3R)-2,3-dihydroxy-3-methylpentanoate => (S)-3-methyl-2-oxopentanoate + H2O [RHEA:27694]
  Cofactors: [2Fe-2S] cluster, Mg(2+)
  Evidence for the pathway: by sequence model
